smyd1b (ZFIN:ZDB-GENE-060522-1)
Organism: Danio rerio
Type: Gene Ontology causal activity model

Annotated activities:
- smyd1b has histone H3K4 methyltransferase activity [direct assay: PMID 16477022]
- smyd1b acts causally upstream of or within skeletal myofibril assembly [mutant phenotype: PMID 24068325]
- smyd1b acts causally upstream of or within skeletal muscle myosin thick filament assembly [mutant phenotype: PMID 24466251]
- smyd1b acts causally upstream of or within myofibril assembly [mutant phenotype: PMID 16477022]
- smyd1b acts causally upstream of or within sarcomere organization [mutant phenotype: PMID 27295336]
- smyd1b acts causally upstream of or within skeletal muscle thin filament assembly [mutant phenotype: PMID 24466251]
- smyd1b acts causally upstream of or within skeletal muscle fiber development [mutant phenotype: PMID 30817176]
- smyd1b acts causally upstream of or within cardiac muscle myosin thick filament assembly [mutant phenotype: PMID 21852424]
- smyd1b acts causally upstream of or within heart contraction [mutant phenotype: PMID 9007249]
- smyd1b acts causally upstream of or within sarcomerogenesis [mutant phenotype: PMID 26544721]
- smyd1b has myosin binding [direct assay: PMID 21852424]
Other statements:
- smyd1b (located in M band) [direct assay: PMID 29331378]